Curated chemical-gene interactions, Comparative Toxicogenomics Database
Organism: Bos taurus

Interactions in context:
- the compound inhibits the reaction [Ethanol analog results in increased activity of [GABRA1 protein co-treated with GABRB1 protein]] (PMID 16569037)

Compound: Bicuculline (MeSH D001640)
